Adam10: innate immunity interactions
Curated in InnateDB. Organism: Mus musculus.

Cleavage reaction involving Adam10 and Cdh1 (cleavage; Adam10 as enzyme, Cdh1 as enzyme target; Cdh1 dna). protease assay, PMID 15958533